Ortholog: ribosome biogenesis ATPase
KEGG ortholog K14571
Symbol: RIX7, NVL

Pathways
Ribosome biogenesis in eukaryotes (map03008)

Functional classification
KEGG Orthology (KO) > Brite Hierarchies > Protein families: genetic information processing > Ribosome biogenesis
Ribosome biogenesis > Eukaryotic type > Pre-60S particles > Other pre-60S particles

Genes in model organisms
Homo sapiens (human): NVL
Mus musculus (house mouse): Nvl
Drosophila melanogaster (fruit fly): smid
Caenorhabditis elegans (nematode): mac-1
Saccharomyces cerevisiae (budding yeast): RIX7
Arabidopsis thaliana (thale cress): CDC48C
Rattus norvegicus (rat): Nvl
Danio rerio (zebrafish): nvl
Schizosaccharomyces pombe (fission yeast): rix7
Oryza sativa japonica (Japanese rice): 4339880

Cross-references
COG: COG0464

References
Nagahama M et al. NVL2 is a nucleolar AAA-ATPase that interacts with ribosomal protein L5 through its nucleolar localization sequence. Mol Biol Cell 15:5712-23 (2004) doi:10.1091/mbc.E04-08-0692
Gadal O et al. A nuclear AAA-type ATPase (Rix7p) is required for biogenesis and nuclear export of 60S ribosomal subunits. EMBO J 20:3695-704 (2001) doi:10.1093/emboj/20.14.3695
